UBTF: innate immunity interactions
Curated in InnateDB. Organism: Homo sapiens.

- GRK5 physically associates with UBTF4 (physical association). pull down, epithelial cell, breast adenocarcinoma cell line, PMID 22952844
- RNF2 (RING1B) physically associates with UBTF (physical association). anti bait coimmunoprecipitation, epithelial cell, prostate gland, PMID 24457600